Automatic matches of the figure's words to Homo sapiens gene names (unchecked): FES, FADD, TRADD, TRAF2, BID, MYD88, BAD, ATM, LAP, NGF

Caption: The proteins in the pathway are highlighted in green if the expression in mt BAP1 is significantly less than wt BAP1 and red if the expression in mt BAP1 is significantly more than wt BAP1.
Paper: Loss of functional BAP1 augments sensitivity to TRAIL in cancer cells. Krishna Kalyan Kolluri, et al. eLife. 2018;7:e30224. PMC5773178, Figure 2—figure supplement 9
Pathway figure: Signalling pathway impact analysis of gene expression data from H226 MM cells expressing C91A-mutant (mt BAP1) or wild-type BAP1 (wt BAP1)
